Regulator: ZSCAN4 (zinc finger and SCAN domain containing 4)
Species: Homo sapiens
Database: CollecTRI2
Regulator class: DNA-binding transcription factor
Content: signed links from curated resources and from text mining of abstracts (ExTRI2); counts in brackets are statements of an increase or a decrease

Activated targets (2):
- MT1X (metallothionein 1X): ExTRI2 (4 up, 0 down); PMID 31304534
- KLF18 (KLF transcription factor 18): ExTRI2; PMID 37778747

Repressed targets (1):
- DUX4 (double homeobox 4): ExTRI2; PMID 26951377, 29899111

Targets with no sign in the literature, given a positive sign by the database's default rules (4):
- TERF2IP (TERF2 interacting protein): ExTRI2; PMID 24840609
- TERF2 (telomeric repeat binding factor 2): ExTRI2; PMID 24840609
- NANOG (Nanog homeobox): ExTRI2; PMID 32507861
- POU5F1 (POU class 5 homeobox 1): ExTRI2; PMID 32507861
